# cytochrome P450 family 4 subfamily X
KEGG ortholog K07428
Symbol: CYP4X
EC: 1.14.14.1

Pathways:
- Serotonergic synapse (map04726)

Functional classification:
- KEGG Orthology (KO) > Brite Hierarchies > Protein families: metabolism > Cytochrome P450
- Enzymes > 1. Oxidoreductases > 1.14  Acting on paired donors, with incorporation or reduction of molecular oxygen > 1.14.14  With reduced flavin or flavoprotein as one donor, and incorporation of one atom of oxygen into the other donor > 1.14.14.1  unspecific monooxygenase
- Cytochrome P450 > Cytochrome P450, animal type > CYP4 family

Genes in model organisms:
- Homo sapiens (human): CYP4X1
- Mus musculus (house mouse): Cyp4x1
- Rattus norvegicus (rat): Cyp4x1

References:
- Bylund J et al. Identification of a novel cytochrome P450, CYP4X1, with unique localization specific to the brain. Biochem Biophys Res Commun 296:677-84 (2002) PMID:12176035 [CYP4X1]
